MNXR157851: Cytoplasm2glycosome,dhap,glyc3p

Reaction: sn-glycerol 3-phosphate [side 1] + dihydroxyacetone phosphate [side 2] = sn-glycerol 3-phosphate [side 2] + dihydroxyacetone phosphate [side 1]
Mass and charge balanced. Transport between compartments.
Compounds:
- sn-glycerol 3-phosphate (MNXM66; chebi:57597), C3H7O6P, charge -2, SMILES O=P([O-])([O-])OC[C@H](O)CO
- dihydroxyacetone phosphate (MNXM77; chebi:57642), C3H5O6P, charge -2, SMILES O=C(CO)COP(=O)([O-])[O-]

The same reaction in each source database:
- BiGG GLYC3P_DHAPtg (Cytoplasm2glycosome,dhap,glyc3p): Dihydroxyacetone phosphate [cytosol] + Glycerol 3-phosphate [peroxisome] = Glycerol 3-phosphate [cytosol] + Dihydroxyacetone phosphate [peroxisome]
